Pathway figure: The two distinct base-excision-repair pathways in mammalian cells
Paper: Ischemic injury and faulty gene transcripts in the brain. Philip K. Liu, et al. Trends Neurosci. ;24(10):581-588. PMC2726704, F3

Caption: The two distinct base-excision-repair pathways in mammalian cells. To repair a modified base, the glycosylic bond linking the deoxyribose (dR) and the damaged base (G*) is excised via glycosylase (1) to generate an abasic (AP)-site intermediate. The damaged base can also be released spontaneously, without enzyme. The DNA backbone 5′ to the AP site is cleaved by AP endonuclease in Step 2, to generate a single-stranded break with 3′ hydroxyl and 5′-deoxyribose phosphate (dRP) termini that can be repaired by one of two pathways. In the classical pathway, dRP is removed by DNA polymerase-β (DNA pol-β; 3a) followed filling of the one-nucleotide gap (4a) and DNA ligation (5). The alternative pathway (3b and 4b), which occurs in the absence of functional DNA pol-β, involves repair synthesis by proliferating cell nuclear antigen (PCNA), DNA pol-δ or -ε and flip endonuclease (FEN). AP endonuclease, DNA pol-β and DNA ligase I form a multiprotein complex in which DNA ligase I can be replaced by DNA ligase III plus complementary factor XRCC1.
